Pathway figure: Molecular responses to oxidative stress
Paper: Oxidative Stress-Inducing Anticancer Therapies: Taking a Closer Look at Their Immunomodulating Effects. Jinthe Van Loenhout, et al. Antioxidants (Basel). 2020 Dec;9(12):1188. PMC7759788, Figure 2

Caption: Molecular responses to oxidative stress. At moderate “normal” levels of oxidative stress in cancer cells (left side of the figure) ROS inactivate phosphatase and tensin homolog (PTEN) and unlock PI3K/Akt/mTOR pathway, which in turn activates NF-kB, consequently activating cancer cell survival and proliferation signaling. At high levels of oxidative stress induced by therapy, damage is produced to DNA, RNA, proteins, lipids and mitochondria, initiating apoptotic cell death. Additionally, high levels of ROS can activate p38/MAPK and JNK apoptotic signaling proteins, inducing cancer cell death.
